9 reactions in ModelSEED biochemistry, ordered through shared intermediates.

1. rxn20882 | RXN-1021.c | NADP + CoA + Very-Long-Chain-Aldehydes <=> NADPH + H+ + VERY-LONG-CHAIN-FATTY-ACYL-COA | EC 1.2.1.50
2. rxn27019 | RXNQT-4192.c | 2 NADPH + 2 H+ + VERY-LONG-CHAIN-FATTY-ACYL-COA <=> 2 NADP + CoA + Very-Long-Chain-Alcohols | EC 1.2.1.-
3. rxn27027 | RXNQT-4193.c | Fatty-Acyl-CoA + Very-Long-Chain-Alcohols <=> CoA + Wax-Esters | EC 2.3.1.75
4. rxn20889 | RXN-1025.c | Very-Long-Chain-Aldehydes <=> CO + Alkanes | EC 4.1.99.5
5. rxn20883 | RXN-1022.c | Alkanes <=> Secondary-Alcohols
6. rxn20885 | RXN-1023.c | Secondary-Alcohols <=> 2 H+ + LONG-CHAIN-KETONE
7. rxn42784 | unnamed reaction | Very-Long-Chain-Aldehydes <=> CO + Very-Long-Chain-Alkanes
8. rxn41957 | unnamed reaction | Very-Long-Chain-Alcohols + Long-Chain-Acyl-CoAs <=> CoA + VLC-alcohol-LC-acyl-ester | EC 2.3.1.75
9. rxn44484 | unnamed reaction | Acceptor + Secondary-Alcohols <=> Donor-H2 + LONG-CHAIN-KETONE

These steps belong to the MetaCyc pathway cuticular wax biosynthesis.
Classes: Cell Structure Biosynthesis; Fatty Acid and Lipid Biosynthesis
Contained in: Epidermal Structures; Plant Cell Structures